Reaction catalysed:
- (3Z)-phytochromobilin + 2 oxidized [2Fe-2S]-[ferredoxin] = biliverdin IXalpha + 2 reduced [2Fe-2S]-[ferredoxin] + 2 H(+)
Rhea reactions: (3Z)-phytochromobilin + 2 oxidized [2Fe-2S]-[ferredoxin] = biliverdin IXalpha + 2 reduced [2Fe-2S]-[ferredoxin] + 2 H(+) (RHEA:16377)

Swiss-Prot proteins (4 in 4 organisms):
- Arabidopsis thaliana (Mouse-ear cress): HY2 (Q9SR43)
- Chondromyces apiculatus (strain DSM 436 / NBRC 100084 / Cm a2): CAP_1520 (A0A017TC06)
- Methylovulum psychrotolerans: pcyA (A0A2S5CS30)
- Myxococcales bacterium: JNJ46_28850 (P0DYC8)

This is EC 1.3.7.4, phytochromobilin:ferredoxin oxidoreductase.
Other names: PFB synthase; phytochromobilin synthase; PPhiB synthase
Class: Oxidoreductases (EC 1.-.-.-) > Acting on the CH-CH group of donors (EC 1.3.-.-) > With an iron-sulfur protein as acceptor (EC 1.3.7.-)
Comments:
- Catalyzes the two-electron reduction of biliverdin IXalpha.
- Can use [2Fe-2S] ferredoxins from a number of sources as acceptor but not the [4Fe-4S] ferredoxin from Clostridium pasteurianum.
- The isomerization of (3Z)-phytochromobilin to (3E)-phytochromobilin is thought to occur prior to covalent attachment to apophytochrome in the plant cell cytoplasm.
- Flavodoxins can be used instead of ferredoxin.
